One subsystem of OptFlux repository model iVS941, a genome-scale metabolic model of Methanosarcina acetivorans C2A: 1 reaction and 1 gene.
The model file names no subsystems; reactions are grouped by the subsystem or pathway that their identifiers have in BiGG, VMH, KEGG or MetaCyc, so a group may be only a fragment of its pathway.

reaction | equation | compartment | EC | gene rule | PMID
phosphoribosylaminoimidazolesuccinocarboxamide synthase | 5 amino 1 5 phospho D ribosyl imidazole 4 carboxylate + L Aspartate + ATP <-> S 2 [5 Amino 1 5 phospho D ribosyl imidazole 4 carboxamido]succinate + ADP + H + Phosphate | cytosol | - | purC | -

Subsystem: Purine synthesis